EC 3.4.22.36: caspase-1 (BRENDA) (part 3 of 5)
Reaction: Strict requirement for an Asp residue at position P1 and has a preferred cleavage sequence of Tyr-Val-Ala-Asp-/-

Lopez-Castejon, G.; Sepulcre, M.P.; Mulero, I.; Pelegrin, P.; Meseguer, J.; Mulero, V. Molecular and functional characterization of gilthead seabream Sparus aurata caspase-1: the first identification of an inflammatory caspase in fish (2008), Mol. Immunol., 45, 49-57.
Organisms: Sparus aurata
Inhibitors (-): acetyl-YVAD-aldehyde; acetyl-YVAD-chloromethylketone
Source tissue: blood (bacterial infection leads to a decrease in the mRNA levels of caspase-1); gill (high activity. Bacterial infection leads to a decrease in the mRNA levels of caspase-1); kidney (bacterial infection leads to a decrease in the mRNA levels of caspase-1); larva (caspase-1 gene is expressed in 1 day post-hatching larvae and its mRNA levels increases throughout development); leukocyte (primary leukocyte); liver (low activity. Bacterial infection leads to a decrease in the mRNA levels of caspase-1); peritoneal exudate (bacterial infection leads to a decrease in the mRNA levels of caspase-1); SAF-1 cell (fibrobalst cell); spleen (bacterial infection leads to a decrease in the mRNA levels of caspase-1); thymus (high activity. Bacterial infection leads to a decrease in the mRNA levels of caspase-1)
Cloning: transient transfection of HEK-293 cells with the caspase-1-V5/His fusion protein

Miggin, S.M.; Palsson-McDermott, E.; Dunne, A.; Jefferies, C.; Pinteaux, E.; Banahan, K.; Murphy, C.; Moynagh, P.; Yamamoto, M.; Akira, S.; Rothwell, N.; Golenbock, D.; Fitzgerald, K.A.; ONeill, L.A. NF-kappaB activation by the Toll-IL-1 receptor domain protein MyD88 adapter-like is regulated by caspase-1 (2007), Proc. Natl. Acad. Sci. USA, 104, 3372-3377.
Organisms: Homo sapiens
Protein: recombinant
Natural substrates and products: MyD88 adaptor-like + H2O -> ? (NF-kappaB activation by the Toll-IL-1 receptor domain protein MyD88 adapter-like is regulated by caspase-1)
Substrates and products: MyD88 adaptor-like + H2O -> ?
Inhibitors (-): YVAD-chloromethylketone

Fink, S.L.; Bergsbaken, T.; Cookson, B.T. Anthrax lethal toxin and Salmonella elicit the common cell death pathway of caspase-1-dependent pyroptosis via distinct mechanisms (2008), Proc. Natl. Acad. Sci. USA, 105, 4312-4317.
Organisms: Mus musculus
Natural substrates and products: bone marrow derived. Anthrax lethal toxin and Salmonella elicit the common cell death pathway of caspase-1-dependent pyroptosis via distinct mechanisms. Activation of caspase-1 by Bacillus anthracis lethal toxin requires binding, uptake, and endosome acidification to mediate translocation of lethal factor into the host cell cytosol. Catalytically active lethal factor cleaves cytosolic substrates and activates caspase-1 by a mechanism involving proteasome activity and potassium efflux. Lethal toxin activation of caspase-1 requires the inflammasome adapter Nalp1. Salmonella infection activates caspase-1 through an independent pathway requiring the inflammasome adapter Ipaf. These distinct mechanisms of caspase-1 activation converge on a common pathway of caspase-1-dependent cell death featuring DNA cleavage, cytokine activation, and, ultimately, cell lysis resulting from the formation of membrane pores between 1.1 and 2.4 nm in diameter and pathological ion fluxes that can be blocked by glycine
Source tissue: macrophage (bone marrow derived. Anthrax lethal toxin and Salmonella elicit the common cell death pathway of caspase-1-dependent pyroptosis via distinct mechanisms. Activation of caspase-1 by Bacillus anthracis lethal toxin requires binding, uptake, and endosome acidification to mediate translocation of lethal factor into the host cell cytosol. Catalytically active lethal factor cleaves cytosolic substrates and activates caspase-1 by a mechanism involving proteasome activity and potassium efflux. Lethal toxin activation of caspase-1 requires the inflammasome adapter Nalp1. Salmonella infection activates caspase-1 through an independent pathway requiring the inflammasome adapter Ipaf. These distinct mechanisms of caspase-1 activation converge on a common pathway of caspase-1-dependent cell death featuring DNA cleavage, cytokine activation, and, ultimately, cell lysis resulting from the formation of membrane pores between 1.1 and 2.4 nm in diameter and pathological ion fluxes that can be blocked by glycine)

Kuijk, L.M.; Beekman, J.M.; Koster, J.; Waterham, H.R.; Frenkel, J.; Coffer, P.J. HMG-CoA reductase inhibition induces IL-1beta release through Rac1/PI3K/PKB-dependent caspase-1 activation (2008), Blood, 112, 3563-3573.
Organisms: Homo sapiens
Natural substrates and products: pro-interleukin-1beta + H2O -> mature interleukin-1beta + ? (HMG-CoA reductase inhibition induces interleukin-1beta release through Rac1/PI3K/protein kinase B-dependent caspase-1 activation, overview. Caspase-1 is hyperactive in mevalonate kinase deficiency leading secretion of high levels of interleukin-1beta, regulation, overview)
Substrates and products: pro-interleukin-1beta + H2O -> mature interleukin-1beta + ?
Activators (+): activation of the Rac1/PI3K/protein kinase B pathway is required for caspase-1 activation mediating increased interleukin-1beta release
Localisation: extracellular (active mature enzyme); lysosome (inactive proenzyme)
Source tissue: THP-1 cell (quantification of caspase-1 p20 subunit levels in culture supernatants of THP-1 cells)

Tseng, Y.K.; Wu, M.S.; Hou, R.F. Induction of apoptosis in SF21 cell line by conditioned medium of the entomopathogenic fungus, Nomuraea rileyi, through Sf-caspase-1 signaling pathway (2008), Arch. Insect Biochem. Physiol., 68, 206-214.
Organisms: Spodoptera frugiperda
Natural substrates and products: caspase-1 is involved in this apoptosis
Activators (+): the enzyme and apoptosis in SF-21 cell line are induced by the conditioned medium of the entomopathogenic fungus, Nomuraea rileyi, cell phenotype, overview
Inhibitors (-): carbobenzyloxy-Asp-Glu-Val-Asp-fluoromethyl ketone (specific to suppress the activity of Sf-caspase-1 by blocking amplification of Sfcaspase-1); carbobenzyloxy-Val-Ala-Asp-fluoromethyl ketone (a broad-spectrum inhibitor of initiator caspase)
Source tissue: SF-21 cell
Post-translational modification: proteolytic modification (pro-Sf-caspase-1 with a short domain is activated by an apical caspase through proteolytic cleavage, at the caspase-recognition site between the large and small subunits of pro-Sfcaspase-1, when apoptotic signaling is triggered)

Chae, J.J.; Wood, G.; Richard, K.; Jaffe, H.; Colburn, N.T.; Masters, S.L.; Gumucio, D.L.; Shoham, N.G.; Kastner, D.L. The familial Mediterranean fever protein, pyrin, is cleaved by caspase-1 and activates NF-kappaB through its N-terminal fragment (2008), Blood, 112, 1794-1803.
Organisms: Homo sapiens
Natural substrates and products: pyrin and caspase-1 interact in their pathway for NF-kappaB activation, mechanism and regulation, overview; pyrin + H2O -> ? (caspase-1 cleaves pyrin at Asp330, Familial Mediterranean fever-associated mutants are cleaved more than wild-type pyrin by caspase-1. Pyrin itself regulates caspase-1 activation and interleukin-1beta production through interaction of its N-terminal PYD motif with the ASC adapterprotein, and also modulates interleukin-1beta production by interaction of its C-terminal B30.2 domain with the catalytic domains of caspase-1)
Substrates and products: pyrin + H2O -> ? (recombinant substrate expressed in PT67 cells)
Inhibitors (-): carbobenzyloxy-Trp-Glu-His-Asp-fluoromethylketone
Cloning: co-expression of caspase-1 with wild-type and mutant, myc-tagged B30.2 domain-deleted pyrin, in PT67 cells, co-expression of wild-type pyrin, caspase-1, and interleukin-1beta in COS-7 cells

Yu, H.B.; Finlay, B.B. The caspase-1 inflammasome: a pilot of innate immune responses (2008), Cell Host Microbe, 4, 198-208.
Organisms: Homo sapiens, Mus musculus
Natural substrates and products: caspase-1 promotes the maturation of proinflammatory cytokines interleukin-1beta and interleukin-18 [Mus musculus, Homo sapiens]; the inflammasome is a large multiprotein complex whose assembly leads to the activation of caspase-1. Proteins encoded by the nucleotide-binding domain and leucine-rich repeat, NLR, containing gene family form the central components of inflammasomes and act as intracellular sensors to detect cytosolic microbial components and danger signals, such as ATP and toxins, detailed overview. NLRs consist of three domains, besides others an N-terminal region including protein interaction domains such as the caspase recruitment domain [Mus musculus, Homo sapiens]
Activators (+): caspase-1 activation pathways and regulation, detailed overview. Many Gram-negative bacteria, such as Salmonella typhimurium, Pseudomonas aeruginosa, Shigella flexneri, and Legionella pneumophila, can induce caspase-1 activation and rapid macrophage cell death, the inflammasome is a large multiprotein complex whose assembly leads to the activation of caspase-1 [Mus musculus]; caspase-1 activation pathways and regulation, detailed overview. Many Gram-negative bacteria, such as Salmonella typhimurium, Pseudomonas aeruginosa, Shigella flexneri, and Legionella pneumophila, can induce caspase-1 activation and rapid macrophage cell death, the inflammasome is a large multiprotein complex whose assembly leads to the activation of caspase-1, e.g. besides T3SS and flagellin, the host factor NLRC4 is also required for activation of caspase-1 by Salmonella typhimurium or Pseudomonas aeruginosa. Lipopolysaccharide-stimulated caspase-1 activation. Caspase-1 activation by NLRP1 does not require but is enhanced by adaptor protein ASC [Homo sapiens]; NLRC4 inflammasome [Homo sapiens]; NLRP1 inflammasome [Homo sapiens]; NLRP3 inflammasome [Homo sapiens]
Inhibitors (-): a dominant-negative form of the adaptor protein ASC in THP-1 cells blocks LPS-stimulated caspase-1 activation and interleukin-1beta secretion [Homo sapiens]
Localisation: lysosome [Mus musculus, Homo sapiens]
Source tissue: THP-1 cell [Homo sapiens]

Reig, N.; Jiang, A.; Couture, R.; Sutterwala, F.S.; Ogura, Y.; Flavell, R.A.; Mellman, I.; van der Goot, F.G. Maturation modulates caspase-1-independent responses of dendritic cells to Anthrax lethal toxin (2008), Cell. Microbiol., 10, 1190-1207.
Organisms: Mus musculus
Natural substrates and products: caspase-1 activation dependent on Nalp1b, an inflammasome component, mediates cell death after pathogen infection, e.g. of dendritic cells after infection by Bacillus anthracis and lethal anthrax toxin, overview. Some dendritic cells of a certain genotype follow a caspase-1-independent way of response to infection by Bacillus anthracis, overview
Activators (+): Nalp1b (an inflammasome component is required for caspase-1 activation, Nalp1b is a member of the NOD-like receptor family, NLR, a family of cytoplasmic proteins involved in the recognition of microbial products or danger signals. Nalp1b has a caspase recruitment domain, CARD, that allows it to interact with caspase-1)

Levin, T.C.; Wickliffe, K.E.; Leppla, S.H.; Moayeri, M. Heat shock inhibits caspase-1 activity while also preventing its inflammasome-mediated activation by anthrax lethal toxin (2008), Cell. Microbiol., 10, 2434-2446.
Organisms: Mus musculus, Mus musculus BALB/cJ
Protein: BALB/cJ mice [Mus musculus, Mus musculus BALB/cJ]
Natural substrates and products: pro-interleukin-1beta + H2O -> mature interleukin-1beta + ? [Mus musculus, Mus musculus BALB/cJ]
Substrates and products: pro-interleukin-1beta + H2O -> mature interleukin-1beta + ? (caspase-1 effectively cleaves interleukin-1beta to its mature form in both heat shock and 37°C conditions) [Mus musculus, Mus musculus BALB/cJ]
Activators (+): nigericin-induces caspase-1 activation. Nalp1b or NLRP1b inflammasome-mediated activation of caspase-1 by anthrax lethal toxin, prevented by heat shock, overview [Mus musculus]
Inhibitors (-): heat shock inhibits caspase-1 activity while also preventing its Nalp1b or NLRP1b inflammasome-mediated or nigericin-induced activation by anthrax lethal toxin, but once caspase-1 activation is initiated, heat shock is ineffective, time dependence, overview [Mus musculus]
Source tissue: commercial preparation (recombinant enzyme) [Mus musculus]; macrophage (bone marrow-derived macrophage, BMDM cell) [Mus musculus]

Roth, G.A.; Faybik, P.; Hetz, H.; Hacker, S.; Ankersmit, H.J.; Bacher, A.; Thalhammer, T.; Krenn, C.G. Pro-inflammatory interleukin-18 and caspase-1 serum levels in liver failure are unaffected by MARS treatment (2008), Dig. Liver Dis., 41, 417-423.
Organisms: Homo sapiens
Natural substrates and products: pro-inflammatory cytokine interleukin-18 and its activator caspase-1 are involved in acute liver failure and acute-on-chronicliver-failure
Source tissue: liver
Names used: IL-1 converting enzyme

Brough, D.; Pelegrin, P.; Rothwell, N.J. Pannexin-1-dependent caspase-1 activation and secretion of IL-1beta is regulated by zinc (2009), Eur. J. Immunol., 39, 352-358.
Organisms: Mus musculus
Protein: adult, male C57BL/6 mice
Natural substrates and products: enzyme regulation, mechanisms of ATP-induced and caspase-1-dependent cell death and interleukin-1beta release are both regulated by zinc, overview
Metals and ions: Zn2+ (pannexin-1-dependent caspase-1 activation is regulated by zinc and induced by ATP, molecular mechanism)
Activators (+): pannexin-1-dependent caspase-1 activation is regulated by zinc and induced by ATP, molecular mechanism
Localisation: extracellular (the enzyme is secreted by macrophages)
Source tissue: macrophage

Thomas, P.G.; Dash, P.; Aldridge, J.R.; Ellebedy, A.H.; Reynolds, C.; Funk, A.J.; Martin, W.J.; Lamkanfi, M.; Webby, R.J.; Boyd, K.L.; Doherty, P.C.; Kanneganti, T.D. The intracellular sensor NLRP3 mediates key innate and healing responses to influenza A virus via the regulation of caspase-1 (2009), Immunity, 30, 566-575.
Organisms: Mus musculus
Natural substrates and products: the enzyme is involved in the cytokine metabolism, cryopyrin and caspase-1 are central to both innate immunity and to moderating lung pathology in influenza pneumonia, absence of cryopyrin and caspase-1, but not Ipaf, is associated with greater mortality, regulation, overview; pro-interleukin-18 + H2O -> mature interleukin-18 + ? (interleukin-18 is synthesized as inactive cytoplasmic precursor that is processed into biologically activemature form in response to various proinflammatory stimuli, including viruses, by the cysteine protease caspase-1); pro-interleukin-1beta + H2O -> mature interleukin-1beta + ? (interleukin-1beta is synthesized as inactive cytoplasmic precursor that is processed into biologically active mature form in response to various proinflammatory stimuli, including viruses, by the cysteine protease caspase-1)
Substrates and products: pro-interleukin-18 + H2O -> mature interleukin-18 + ?; pro-interleukin-1beta + H2O -> mature interleukin-1beta + ?
Activators (+): some members of the nucleotide-binding domain and leucine-rich-repeat-containing, NLR, gene family, including ipaf and cryopyrin, induce caspase-1 activation and the release of the interleukin-1beta and interleukin-18 through the assembly of large protein complexes called inflammasomes
Post-translational modification: proteolytic modification (caspase-1 is synthesized as an inactive zymogen that becomes activated by cleavage at aspartic residues to generate an enzymatically active 10-20 kDa heterodimer)
Variants: genetic disruption of cryopyrin or the adaptor apoptosis associated speck-like protein, ASC, abrogates caspase-1 activation in poly(I:C), dsRNA, or viral RNA-stimulated macrophages
Subunits: x * 10000-20000, activated processed enzyme

Hurst, J.; Prinz, N.; Lorenz, M.; Bauer, S.; Chapman, J.; Lackner, K.J.; von Landenberg, P. TLR7 and TLR8 ligands and antiphospholipid antibodies show synergistic effects on the induction of IL-1beta and caspase-1 in monocytes and dendritic cells (2009), Immunobiology, 214, 683-691.
Organisms: Homo sapiens
Natural substrates and products: the downstream signaling pathway of TLR7 and TLR8 in monocytes and dendritic cells after stimulation with specific ligands included not only the secretion of cytokines, such as TNFalpha and interleukin-1beta, but as well the activation of necessary regulating proteins like caspase-1
Activators (+): TLR7 and TLR8 ligands and antiphospholipid antibodies show synergistic effects on the induction of IL-1beta and caspase-1 in monocytes and dendritic cells
Source tissue: dendritic cell (from peripheral blood); monocyte (from peripheral blood)
Cloning: monocyte expression analysis by quantitative real-time RT-PCR

Case, C.L.; Shin, S.; Roy, C.R. Asc and Ipaf inflammasomes direct distinct pathways for caspase-1 activation in response to Legionella pneumophila (2009), Infect. Immun., 17, 1981-1991.
Organisms: Mus musculus, Mus musculus C57BL/6
Protein: C57BL/6 mice [Mus musculus, Mus musculus C57BL/6]
Natural substrates and products: caspase-1 activation is a key feature of the innate immune response of macrophages elicited by pathogens and a variety of toxins [Mus musculus, Mus musculus C57BL/6]; pro-interleukin-18 + H2O -> mature interleukin-18 [Mus musculus, Mus musculus C57BL/6]; pro-interleukin-1beta + H2O -> mature interleukin-1beta [Mus musculus, Mus musculus C57BL/6]
Metals and ions: K+ (high extracellular K+ levels inhibit Asc-dependent caspase-1 activation, whereas Ipaf-dependent activation was unaffected by potassium treatment) [Mus musculus]
Activators (+): adapter protein Asc (is important for caspase-1 activation during Legionella pneumophila infection, mechanism, overview. Activation of caspase-1 through Asc does not require the flagellin-sensing pathway involving the host nucleotide-binding domain and leucine-rich repeat-containing protein Ipaf, NLRC4. Asc-dependent caspase-1 activation is inhibited by high extracellular potassium levels) [Mus musculus]; Ipaf (i.e. host nucleotide-binding domain and leucine-rich repeatcontaining protein Ipaf or NLRC4, Ipaf-dependent activation is unaffected by potassium treatment) [Mus musculus]; activation of caspase-1 in macrophages occurs independently of Nalp3 and proteasome activity [Mus musculus]
Source tissue: lung [Mus musculus]; macrophage [Mus musculus]

Shoma, S.; Tsuchiya, K.; Kawamura, I.; Nomura, T.; Hara, H.; Uchiyama, R.; Daim, S.; Mitsuyama, M. Critical involvement of pneumolysin in production of interleukin-1alpha and caspase-1-dependent cytokines in infection with Streptococcus pneumoniae in vitro: a novel function of pneumolysin in caspase-1 activation (2008), Infect. Immun., 76, 1547-1557.
Organisms: Mus musculus
Protein: female C57BL/6 mice
Natural substrates and products: critical involvement of pneumolysin in production of interleukin-1alpha and caspase-1-dependent cytokines in infection with Streptococcus pneumoniae in vitro
Activators (+): caspase-1 is activated in macrophages stimulated with recombinant of pneumolysin but not in those stimulated with lipopolysaccharide, and the level of activation is higher in macrophages infected with wild-type Streptococcus pneumoniae serotype 2 strain D39 than in those infected with the DELTAply mutant
Source tissue: macrophage (peritoneal)

Lilo, S.; Zheng, Y.; Bliska, J.B. Caspase-1 activation in macrophages infected with Yersinia pestis KIM requires the type III secretion system effector YopJ (2008), Infect. Immun., 76, 3911-3923.
Organisms: Mus musculus
Natural substrates and products: caspase-1 mediates cell death and secretion of interleukin-1beta in native macrophages infected with Yersinia enterocolitica and Yersinia pestis, but cell death occurs independently of caspase-1 in Yersinia pestis strain KIM5, while translocation of catalytically active bacterial YopJ into macrophages is required for caspase-1 activation and cell death, regulation, overview
Activators (+): caspase-1 activation in macrophages infected with Yersinia pestis KIM requires the type III secretion system effector YopJ. Yersinia pestis KIM5 strain displays an unusual ability to activate caspase-1 and kill infected macrophages compared to other Yersinia pestis and Yersinia pseudotuberculosis strains
Source tissue: macrophage (bone marrow-derived macrophage, BMDM cell)
Variants: secretion of interleukin-1beta following KIM5 infection is reduced in caspase-1-deficient macrophages compared to wild-type macrophages

Breitbach, K.; Sun, G.W.; Koehler, J.; Eske, K.; Wongprompitak, P.; Tan, G.; Liu, Y.; Gan, Y.H.; Steinmetz, I. Caspase-1 mediates resistance in murine melioidosis (2009), Infect. Immun., 77, 1589-1595.
Organisms: Mus musculus
Protein: C57BL/6 and BALB/c mice
Natural substrates and products: caspase-1 mediates resistance in murine melioidosis, caused by gram-negative rod Burkholderia pseudomallei, which can induce caspase-1-dependent cell death in macrophages. Caspase-1-dependent rapid cell death might contribute to resistance by reducing the intracellular niche for Birkholderia pseudomallei, but, in addition, caspase-1 might also have a role in controlling intracellular replication of Burkholderia pseudomallei in macrophages
Source tissue: macrophage (bone marrow-derived)
Variants: caspase-1-/- bone marrow-derived macrophages exhibit strong caspase-3 expression and reduced cell damage compared to wild-type cells during early Burkholderia pseudomallei infection, indicating classical apoptosis, whereas wild-type bone marrow-derived macrophages show signs of rapid caspase-1-dependent cell death. Caspase-1-/- bone marrow-derived macrophages exhibit impaired bactericidal activity compared to wild-type bone marrow-derived macrophages

Hebert, C.G.; Valdes, J.J.; Bentley, W.E. Investigating apoptosis: characterization and analysis of Trichoplusia ni-caspase-1 through overexpression and RNAi mediated silencing (2009), Insect Biochem. Mol. Biol., 39, 113-124.
Organisms: Trichoplusia ni
Protein: B6EEC1
Substrates and products: N-acetyl-Asp-Glu-Val-Asp-7-amido-4-methylcoumarin + H2O -> N-acetyl-Asp-Glu-Val-Asp + 7-amino-4-methylcoumarin
Source tissue: BTI-Tn-5B1-4 cell
Variants: RNAi silencing
Subunits: x * 35000, about, pro-enzyme, SDS-PAGE, x * 23000, about, processed enzyme form 1, SDS-PAGE, x * 19000, about, processed enzyme form 2, SDS-PAGE
Molecular weight: 19000 Da (x * 35000, about, pro-enzyme, SDS-PAGE, x * 23000, about, processed enzyme form 1, SDS-PAGE, x * 19000, about, processed enzyme form 2, SDS-PAGE); 23000 Da (x * 35000, about, pro-enzyme, SDS-PAGE, x * 23000, about, processed enzyme form 1, SDS-PAGE, x * 19000, about, processed enzyme form 2, SDS-PAGE); 35000 Da (x * 35000, about, pro-enzyme, SDS-PAGE, x * 23000, about, processed enzyme form 1, SDS-PAGE, x * 19000, about, processed enzyme form 2, SDS-PAGE)
pH optimum: 7.5 (assay at)
Temperature optimum: 37 °C (assay at)
Cloning: DNA and amino acid sequence determination and analysis, sequence comparison, expression of the His-tagged Tn-caspase-1 in Trichoplusia ni using the baculovirus transfection system
Purification: recombinant His-tagged enzyme by metal affinity chromatography
Names used: caspase-1

Marina-Garcia, N.; Franchi, L.; Kim, Y.G.; Miller, D.; McDonald, C.; Boons, G.J.; Nunez, G. Pannexin-1-mediated intracellular delivery of muramyl dipeptide induces caspase-1 activation via cryopyrin/NLRP3 independently of Nod2 (2008), J. Immunol., 180, 4050-4057.
Organisms: Mus musculus, Mus musculus C57BL/6
Protein: C57BL/6 mice [Mus musculus, Mus musculus C57BL/6]
Natural substrates and products: caspase-1 activation induced by MDP and ATP requires pore-forming pannexin-1, for delivery of the inducer MDP into the cell, and cryopyrin but is independent of Nod2 [Mus musculus, Mus musculus C57BL/6]; pro-interleukin-18 + H2O -> interleukin-18 + ? [Mus musculus, Mus musculus C57BL/6]; pro-interleukin-1beta + H2O -> interleukin-1beta + ? [Mus musculus, Mus musculus C57BL/6]
Activators (+): caspase-1 activation induced by MDP and ATP requires pore-forming pannexin-1, for delivery of the inducer MDP into the cell, and cryopyrin but is independent of Nod2 and NF-kappaB and MAPK signaling [Mus musculus]

Hara, H.; Tsuchiya, K.; Nomura, T.; Kawamura, I.; Shoma, S.; Mitsuyama, M. Dependency of caspase-1 activation induced in macrophages by Listeria monocytogenes on cytolysin, listeriolysin O, after evasion from phagosome into the cytoplasm (2008), J. Immunol., 180, 7859-7868.
Organisms: Mus musculus
Protein: female C57BL/6 mice
Natural substrates and products: pro-interleukin-18 + H2O -> interleukin-18 + ? (activation of caspase-1 as a key event resulting in interleukin-18 production, caspase-1 is essential for interleukin-18 production in infected macrophages)
Substrates and products: pro-interleukin-18 + H2O -> interleukin-18 + ?
Activators (+): activation of caspase-1 is induced in macrophages by Listeria monocytogenes infection depending on cytolysin and listeriolysin O, after evasion from phagosome into the cytoplasm, overview
Inhibitors (-): N-benzyloxycarbonyl-Tyr-Val-Ala-Asp-fluoromethyl ketone
Source tissue: macrophage (wild-type and TLR4 knockout macrophage)

Kim, M.J.; Yoo, J.Y. Active caspase-1-mediated secretion of retinoic acid inducible gene-I (2008), J. Immunol., 181, 7324-7331.
Organisms: Homo sapiens
Natural substrates and products: caspase-1 is an inflammatory caspase that controls the activation and secretion of the inflammatory cytokines, interleukin-1beta and interleukin-18, active caspase-1 specifically mediates secretion of retinoic acid inducible gene-I, which is not a substrate for proteolytic cleavage by caspase-1, but caspase-1 physically interacts with full length RIG-I, although not with mutant forms lacking either the amino- or carboxyl-terminal domains
Inhibitors (-): carbobenzyloxy-VAD-fluoromethyl ketone (pan-caspase inhibitor); carbobenzyloxy-WEHD-fluoromethyl ketone (caspase-1-specific inhibitor)
Source tissue: Hep-G2 cell
Variants: C285S (site-directed mutagenesis, in comparison to wild type procaspase-1, expression of the C285S mutant does not alter the cellular levels of the RIG-I protein); D297A (site-directed mutagenesis, mutation at the D297 residue abolishes the effect of caspase-1 on RIG-I); D316A (site-directed mutagenesis, mutation at the D316 residue does not abolish the effect of caspase-1 on RIG-I)
Cloning: expression of GST-tagged procaspase-1, -3 and -4 cDNAs in Hep-G2 cells, overexpression of caspase-1 decreases cellular levels of RIG-I protein, while the overexpression of procaspase-3 does not have effects on RIG-I protein expression, overview

Qu, Y.; Ramachandra, L.; Mohr, S.; Franchi, L.; Harding, C.V.; Nunez, G.; Dubyak, G.R. P2X7 receptor-stimulated secretion of MHC class II-containing exosomes requires the ASC/NLRP3 inflammasome but is independent of caspase-1 (2009), J. Immunol., 182, 5052-5062.
Organisms: Mus musculus, Mus musculus C57BL/6
Protein: C57BL/6 mice [Mus musculus, Mus musculus C57BL/6]
Natural substrates and products: the inflammasome regulatory proteins, ASC or apoptosis-associated speck-like protein containing a caspase-recruitment domain, and NLRP3 or NLR family, pyrin domain containing 3, are essential for caspase-1 activation, and also for P2X7 receptor-stimulated secretion of MHC class II-containing exosomes requires the ASC/NLRP3 inflammasome, which is, however, independent of caspase-1, overview [Mus musculus, Mus musculus C57BL/6]
Activators (+): ATP induces caspase-1 expression, P2X7R-deficient macrophages exhibit no caspase-1 activation response to extracellular ATP. ATP-induced caspase-1 inflammasome activation and interleukin-1beta maturation are strictly dependent on lipopolysaccharides priming of dendritic cells before ATP stimulation [Mus musculus]
Inhibitors (-): carbobenzyloxy-VAD-fluoromethyl ketone (pan-caspase inhibitor) [Mus musculus]; YVAD-chloromethyl ketone [Mus musculus]
Source tissue: macrophage (bone marrow-derived) [Mus musculus]
Variants: caspase-1-deficient macrophages show only slightly reduced ATP-triggered MHC-II secretion, overview [Mus musculus]

Rosenzweig, H.L.; Martin, T.M.; Planck, S.R.; Galster, K.; Jann, M.M.; Davey, M.P.; Kobayashi, K.; Flavell, R.A.; Rosenbaum, J.T. Activation of NOD2 in vivo induces IL-1beta production in the eye via caspase-1 but results in ocular inflammation independently of IL-1 signaling (2008), J. Leukoc. Biol., 84, 529-536.
Organisms: Mus musculus, Mus musculus BALB/c
Protein: Balb/c mice [Mus musculus, Mus musculus BALB/c]
Natural substrates and products: pro-interleukin-18 + H2O -> interleukin-18 + ? (caspase-1 is essential for interleukin-1beta and interleukin-18 production in the eye in response to muramyl dipeptide. Activation of NOD2 results in IL-1beta production via a caspase-1-dependent mechanism, interleukin-1beta and caspase-1 contribute to muramyl dipeptide-induced ocular inflammation, overview) [Mus musculus, Mus musculus BALB/c]; pro-interleukin-1beta + H2O -> interleukin-1beta + ? (caspase-1 is essential for interleukin-1beta and interleukin-18 production in the eye in response to muramyl dipeptide. Activation of NOD2 results in IL-1beta production via a caspase-1-dependent mechanism, interleukin-1beta and caspase-1 contribute to muramyl dipeptide-induced ocular inflammation, overview) [Mus musculus, Mus musculus BALB/c]
Substrates and products: pro-interleukin-18 + H2O -> interleukin-18 + ? [Mus musculus, Mus musculus BALB/c]; pro-interleukin-1beta + H2O -> interleukin-1beta + ? [Mus musculus, Mus musculus BALB/c]
Source tissue: eye [Mus musculus]

Gotsch, F.; Romero, R.; Chaiworapongsa, T.; Erez, O.; Vaisbuch, E.; Espinoza, J.; Kusanovic, J.P.; Mittal, P.; Mazaki-Tovi, S.; Kim, C.J.; Kim, J.S.; Edwin, S.; Nhan-Chang, C.L.; Hamill, N.; Friel, L.; Than, N.G.; Mazor, M.; Yoon, B.H.; Hassan, S.S. Evidence of the involvement of caspase-1 under physiologic and pathologic cellular stress during human pregnancy: a link between the inflammasome and parturition (2008), J. Matern. Fetal. Neonatal. Med., 21, 605-616.
Organisms: Homo sapiens
Natural substrates and products: caspase-1 is the prototype of the inflammatory caspases and is a component of the NALP3 inflammasome, a cytosolic multiprotein complex that mediates the processing of pro-inflammatory caspases and cytokines. The inflammasome represents the first line of defense against cellular stress and is a crucial component of innate immunity. Caspase-1 plays a central role in the mechanisms leading to labor particularly in the context of intrauterine infection/inflammation. Caspase-1 is increased in the amniotic fluid of women with preterm labor in the presence of intra-amniotic infection/inflammation; pro-interleukin-18 + H2O -> interleukin-18 + ?; pro-interleukin-1beta + H2O -> interleukin-1beta + ? (caspase-1 is the enzyme responsible for the cleavage and activation of interleukin-1beta, which is a potent pro-inflammatory cytokine); pro-interleukin-33 + H2O -> interleukin-33 + ?
Substrates and products: pro-interleukin-18 + H2O -> interleukin-18 + ? (interleukin-18 is synthesized as a 24 kDa inactive precursor lacking a signal peptide, which is cleaved after Asp35 by caspase-1 to yield an active 8 kDa molecule); pro-interleukin-1beta + H2O -> interleukin-1beta + ? (cleavage between Asp116 and Ala117, required for activation of the cytokine); pro-interleukin-33 + H2O -> interleukin-33 + ? (activation)
Activators (+): transcription of caspase-1 gene is increased upon lipopolysaccharide and interferon-gamma stimulation
Localisation: cell surface; cytoplasm (inactive pro-caspase-1); extracellular
Source tissue: amniotic fluid (increased enzyme content during pregnancy, women with spontaneous labor at term have a higher median caspase-1 amniotic fluid concentration than women at term without labor); B-lymphocyte; Kupffer cell; microglia; monocyte (both the active and the precursor domains of caspase-1are localized in the cytoplasmatic matrix and on the cell surface); T-lymphocyte
Subunits: x * 45000, inactive zymogen, SDS-PAGE
Molecular weight: 45000 Da (x * 45000, inactive zymogen, SDS-PAGE)
Cloning: the caspase-1 gene maps on chromosome 11
Names used: ICE; interleukin-1beta converting enzyme